Pathway figure: Pathways regulated in PKD are influenced by tolcapone
Paper: Inhibition of Comt with tolcapone slows progression of polycystic kidney disease in the more severely affected PKD/Mhm (cy/+) substrain of the Hannover Sprague-Dawley rat. Susanne N.E. Boehn, et al. Nephrol Dial Transplant. 2013 Aug;28(8):2045-2058. PMC3983428, F8

Caption: Pathways regulated in PKD are influenced by tolcapone. The polycystin pathway is disrupted in PKD resulting in decreased intracellular calcium levels. Adenylyl cyclase VI is in turn simulated and intracellular cAMP is increased. cAMP further stimulates the ERK pathway via Raf-B increasing cell proliferation. Mechanisms and components upregulated in PKD are shown in blue and downregulation is shown in yellow, effects observed in male PKD/Mhm rats upon 3 months of Comt inhibition with tolcapone in orange. PC 1: polycystin 1, PC 2: polycystin 2, R: G protein-coupled receptor, AC VI: adenylyl cyclase VI, PKA: protein kinase A, CFTR: cystic fibrosis transmembrane conductance regulator, V2R: vasopressin 2 receptor, ERK: extracellular signal-regulated kinase, Gi and Gs: G-proteins, cAMP: cyclic adenosine monophosphate.
